MNXR121486: reaction in the MetaNetX namespace

Reaction: a 2-[(omega-methylsulfanyl)alkyl]malate (MNXM730316) = a 2-[(omega-methylsulfanyl)alkyl]maleate (MNXM730399) + H2O (WATER)
Not balanced or not checked.

The same reaction in each source database:
- MetaCyc RXN-18194: a 2-[(omega-methylsulfanyl)alkyl]malate <=> a 2-[(omega-methylsulfanyl)alkyl]maleate + H2O
- ModelSEED rxn47757: CPD-19482 = H2O + CPD-19484
